cell division protein FtsL (ftsL, PA4419)

Organism: Pseudomonas aeruginosa PAO1
Location: Cytoplasmic Membrane
General function: FtsZ-dependent cytokinesis, cell cycle, cell division